Regulator: RPE65 (retinoid isomerohydrolase RPE65)
Species: Homo sapiens
Database: CollecTRI2
Regulator class: other regulator or complex
Content: signed links from curated resources and from text mining of abstracts (ExTRI2); counts in brackets are statements of an increase or a decrease

Activated targets (1):
- MEF2C (myocyte enhancer factor 2C): Pavlidis2021; PMID 21715356
